Tryptophan metabolism in an organism that the file does not name
Subsystem of OptFlux repository model iCyc792, a genome-scale metabolic model of an organism that the file does not name. It holds 1 reaction and 1 gene.
The model file names no subsystems; reactions are grouped by the subsystem or pathway that their identifiers have in BiGG, VMH, KEGG or MetaCyc, so a group may be only a fragment of its pathway.

1. Indol-3-yl-pyruvate carboxy-lyase (rxn01450), EC 4.1.1.74
   H+ + Indolepyruvate → CO2 + Indoleacetaldehyde  (cytosol)
   Genes: PCC7424_4879